Formyltetrahydroformate biosynthesis

Organism: multiple species (generic pathway)
Source: PANTHER Pathway P02743

The biosynthesis of the cofactor formyltetrahydrofolate that functions in formyl group transfer reactions.
Website=www.biocyc.org/Ecoli/Pathways/
Reference: Voet and Voet (textbook) Biochemistry

Steps (the source gives no order; links and order are inferred where one step's product is used by another):

Step 1: State transition
5,10-methylenetetrahydrofolate + NADP => 5,10-methenyl-THF + NADPH
Catalyst: Methylene tetrahydrofolate dehydrogenase
Where:
  Methylene tetrahydrofolate dehydrogenase: family of Homo sapiens MTHFD1L, MTHFD2; Aquifex aeolicus VF5 folD; Arabidopsis thaliana FOLD4, FOLD3, FOLD2, FOLD1; Bacillus subtilis subsp. subtilis str. 168 folD; Caenorhabditis briggsae A0AAE9FJA4; Caenorhabditis elegans dao-3; Canis lupus familiaris MTHFD2, MTHFD1L; Chlamydia trachomatis D/UW-3/CX folD; Deinococcus radiodurans R1 = ATCC 13939 = DSM 20539 folD; Drosophila melanogaster pug, Nmdmc; Escherichia coli K-12 folD; Fusobacterium nucleatum subsp. nucleatum ATCC 25586 folD; Halobacterium salinarum NRC-1 folD; Macaca mulatta MTHFD2L, MTHFD1L; Methanosarcina acetivorans C2A folD; Mus musculus Mthfd2; Mycobacterium tuberculosis H37Rv folD; Oryza sativa Japonica Group Os05g0150800; Pan troglodytes H2QTW9, MTHFD2; Pseudomonas aeruginosa PAO1 folD; Pyrobaculum aerophilum str. IM2 folD; Rattus norvegicus Mthfd2; Streptomyces coelicolor A3(2) folD; Synechocystis sp. PCC 6803 substr. Kazusa folD; Thermotoga maritima MSB8 folD
Leads to: step 2

Step 2: State transition
5,10-methenyl-THF + H2O => 10-formyl-THF
Catalyst: Methylene tetrahydrofolate dehydrogenase
Leads to: step 3

Step 3: State transition
H2O + 10-formyl-THF => THF + formate
Catalyst: Formyl tetrahydrofolate deformylase
Where:
  Formyl tetrahydrofolate deformylase: family of Aquifex aeolicus VF5 purU; Bacillus subtilis subsp. subtilis str. 168 purU; Deinococcus radiodurans R1 = ATCC 13939 = DSM 20539 purU; Escherichia coli K-12 purU; Halobacterium salinarum NRC-1 purU; Mycobacterium tuberculosis H37Rv purU; Pseudomonas aeruginosa PAO1 purU2, purU1; Synechocystis sp. PCC 6803 substr. Kazusa purU

Step 4: State transition
dUMP + 5,10-methylenetetrahydrofolate => dTMP + 7,8-DHF
Catalyst: Thymidylate synthase
Where:
  Thymidylate synthase: family of Homo sapiens TYMS; Anopheles gambiae 1272582; Arabidopsis thaliana DRTS3, THY-1; Bacillus subtilis subsp. subtilis str. 168 thyA1, thyA2; Caenorhabditis elegans tyms-1; Candida albicans SC5314 TMP1; Cryptococcus deneoformans JEC21 TMP1; Danio rerio tyms; Deinococcus radiodurans R1 = ATCC 13939 = DSM 20539 thyA; Drosophila melanogaster Ts; Escherichia coli K-12 thyA; Fusobacterium nucleatum subsp. nucleatum ATCC 25586 thyA; Leishmania major LmjF06.0860; Macaca mulatta TYMS; Mus musculus Tyms; Mycobacterium tuberculosis H37Rv thyA; Plasmodium falciparum 3D7 Q8I1R6; Pseudomonas aeruginosa PAO1 thyA; Rattus norvegicus Tyms; Saccharomyces cerevisiae S288C CDC21; Schizosaccharomyces pombe 972h- SPAC15E1.04; Trypanosoma brucei brucei TREU927 Tb07.10C21.550
Leads to: step 8

Step 5: State transition
NADPH + 5,10-methylenetetrahydrofolate => 5-methyltetrahydrofolate + NADP
Catalyst: 5,10-Methylene tetrahydrofolate reductase
Leads to: step 6

Step 6: State transition
homocysteine + 5-methyltetrahydrofolate => methionine + THF
Catalyst: Cobalamin dependent homocysteine transmethylase
Where:
  Cobalamin dependent homocysteine transmethylase: family of Homo sapiens MTR; Arabidopsis thaliana HMT-2, HMT3, HMT-1; Bacillus subtilis subsp. subtilis str. 168 yitJ, ybgG; Bos taurus MTR; Caenorhabditis elegans metr-1; Canis lupus familiaris MTR; Deinococcus radiodurans R1 = ATCC 13939 = DSM 20539 DR_0966; Drosophila melanogaster Bhmt, CG10621; Escherichia coli K-12 mmuM, metH; Macaca mulatta MTR; Mus musculus Mtr; Mycobacterium tuberculosis H37Rv mmuM, metH; Oryza sativa Japonica Group Os01g0772900; Pan troglodytes MTR; Pseudomonas aeruginosa PAO1 metH; Rattus norvegicus Mtr; Saccharomyces cerevisiae S288C MHT1; Streptomyces coelicolor A3(2) SCO1657, SCO6137; Synechocystis sp. PCC 6803 substr. Kazusa metH; Thermotoga maritima MSB8 TM_0268

Step 7: State transition
7,8-dihydropteroate + ATP + glutamate => PO4 + 7,8-DHF + ADP
Catalyst: Dihydrofolate synthase
Where:
  Dihydrofolate synthase: family of Arabidopsis thaliana FPGS3, FPGS2; Bacillus subtilis subsp. subtilis str. 168 folC; Deinococcus radiodurans R1 = ATCC 13939 = DSM 20539 DR_0340; Escherichia coli K-12 folC; Fusobacterium nucleatum subsp. nucleatum ATCC 25586 C7Y58_08095; Mycobacterium tuberculosis H37Rv folC; Oryza sativa Japonica Group Os10g0503200; Pseudomonas aeruginosa PAO1 folC; Streptomyces coelicolor A3(2) fpgS; Thermotoga maritima MSB8 TM_0166
Leads to: step 8

Step 8: State transition
NADPH + 7,8-DHF => THF + NADP
Catalyst: Dihydrofolate reductase
Where:
  Dihydrofolate reductase: family of Homo sapiens DHFR, DHFR2, TYMS; Anopheles gambiae 1272582, 1279701; Arabidopsis thaliana THY-1, DRTS3; Bacillus subtilis subsp. subtilis str. 168 thyA1, dfrA, thyA2; Bos taurus DHFR; Caenorhabditis elegans dhfr-1, tyms-1; Candida albicans SC5314 TMP1; Cryptococcus deneoformans JEC21 DFR1, TMP1; Danio rerio dhfr, tyms; Deinococcus radiodurans R1 = ATCC 13939 = DSM 20539 DR_2632, thyA; Drosophila melanogaster Ts, Dhfr; Escherichia coli K-12 thyA; Fusobacterium nucleatum subsp. nucleatum ATCC 25586 thyA; Leishmania major LmjF06.0860; Macaca mulatta TYMS, LOC106996384; Mus musculus Dhfr, Tyms; Mycobacterium tuberculosis H37Rv folA, thyA; Pan troglodytes DHFR; Plasmodium falciparum 3D7 Q8I1R6; Pseudomonas aeruginosa PAO1 folA, thyA; Rattus norvegicus Tyms, Dhfr; Saccharomyces cerevisiae S288C CDC21, DFR1; Schizosaccharomyces pombe 972h- dfr1, SPAC15E1.04; Trypanosoma brucei brucei TREU927 Tb07.10C21.550

Participating genes (6): DHFR, DHFR2, MTHFD1L, MTHFD2, MTR, TYMS